Type: small molecule
Organism: Homo sapiens

Curated causal relations that act on it:
- ceramide (small molecule) up-regulates the quantity of [this small molecule] as its precursor.
  Evidence (PMID 18184806; Homo sapiens): Ceramide is a common precursor for both [this small molecule] and glycosphingolipids, which are ubiquitous components of membranes in mammalian cells and play important roles in cell growth, differentiation, and apoptosis

Regulated entity: sphingomyelin
Identifier: CHEBI:64583